Drug: Sulfadimethoxine (JAN/USP)
KEGG drug D01142
Also called: Abcid (TN); Agribon (TN)

Properties
  Formula: C12H14N4O4S
  Exact mass: 310.0736
  Mol weight: 310.33

Efficacy
  Antibacterial, Folic acid biosynthesis inhibitor

Targets
  dihydropteroate synthase

Pathways of the targets
  Folate biosynthesis (ko00790)

Class
  Antibacterial
  DG01787  Sulfonamide antibacterial
  DG01786  Long-acting sulfonamide

Classification
  Anatomical Therapeutic Chemical (ATC) classification > J ANTIINFECTIVES FOR SYSTEMIC USE > J01 ANTIBACTERIALS FOR SYSTEMIC USE > J01E SULFONAMIDES AND TRIMETHOPRIM > J01ED Long-acting sulfonamides > J01ED01 Sulfadimethoxine
  Drug groups > Antibacterial > DG01787  Sulfonamide antibacterial > DG01786  Long-acting sulfonamide > DG00600  Sulfadimethoxine
  Antimicrobials > Antibacterials > Folic acid biosynthesis inhibitor > Long-acting sulfonamide

Comment
  ATC code: J01ED01
  Chemical structure group: DG00600

Cross-references
  CAS: 122-11-2
  PubChem: 7848205
  ChEBI: 32161
  LigandBox: D01142
  J-GLOBAL: J3.257C
